MNXR101307: reaction in the MetaNetX namespace

Reaction: UDP + Fn3rm2masn = N(4)-{N-acetyl-beta-D-glucosaminyl-(1->2)-alpha-D-mannosyl-(1->3)-[N-acetyl-beta-D-glucosaminyl-(1->2)-alpha-D-mannosyl-(1->6)]-beta-D-mannosyl-(1->4)-N-acetyl-beta-D-glucosaminyl-(1->4)-[alpha-L-fucosyl-(1->6)]-N-acetyl-beta-D-glucosaminyl}-L-asparagine + UDP-N-acetyl-alpha-D-glucosamine
Not balanced or not checked.
Compounds:
- UDP (MNXM1102128; chebi:58223), C9H11N2O12P2, charge -3, SMILES O=C1C=CN([C@@H]2O[C@H](COP(=O)([O-])OP(=O)([O-])[O-])[C@@H](O)[C@H]2O)C(=O)N1
- Fn3rm2masn (MNXM163388; biggM:fn3rm2masn)
- N(4)-{N-acetyl-beta-D-glucosaminyl-(1->2)-alpha-D-mannosyl-(1->3)-[N-acetyl-beta-D-glucosaminyl-(1->2)-alpha-D-mannosyl-(1->6)]-beta-D-mannosyl-(1->4)-N-acetyl-beta-D-glucosaminyl-(1->4)-[alpha-L-fucosyl-(1->6)]-N-acetyl-beta-D-glucosaminyl}-L-asparagine (MNXM1103564; chebi:32984), C60H100N6O42, charge 0, SMILES CC(=O)N[C@@H]1[C@@H](O)[C@H](O[C@@H]2O[C@H](CO)[C@@H](O[C@@H]3O[C@H](CO[C@H]4O[C@H](CO)[C@@H](O)[C@H](O)[C@@H]4O[C@@H]4O[C@H](CO)[C@@H](O)[C@H](O)[C@H]4NC(C)=O)[C@@H](O)[C@H](O[C@H]4O[C@H](CO)[C@@H](O)[C@H](O)[C@@H]4O[C@@H]4O[C@H](CO)[C@@H](O)[C@H](O)[C@H]4NC(C)=O)[C@@H]3O)[C@H](O)[C@H]2NC(C)=O)[C@@H](CO[C@@H]2O[C@@H](C)[C@@H](O)[C@@H](O)[C@@H]2O)O[C@H]1NC(=O)C[C@H](N)C(=O)O
- UDP-N-acetyl-alpha-D-glucosamine (MNXM1104529; chebi:57705), C17H25N3O17P2, charge -2, SMILES CC(=O)N[C@H]1[C@@H](OP(=O)([O-])OP(=O)([O-])OC[C@H]2O[C@@H](N3C=CC(=O)NC3=O)[C@H](O)[C@@H]2O)O[C@H](CO)[C@@H](O)[C@@H]1O

The same reaction in each source database:
- BiGG M16N6T3g: H+ + UDP C9H11N2O12P2 + Fn3rm2masn[g] = N4-{N-Acetyl-beta-D-glucosaminyl-(1,2)-alpha-D-mannosyl-(1,3)-[N-acetyl-beta-D-glucosaminyl-(1,2)-alpha-D-mannosyl-(1,6)]-beta-D-mannosyl-(1,4)-N-acetyl-beta-D-glucosaminyl-(1,4)-[alpha-L-fucosyl-(1,6)]-N-acetyl-beta-D-glucosaminyl}asparagine + UDP-N-acetyl-D-glucosamine
